Curated chemical-gene interactions, Comparative Toxicogenomics Database
Organism: Homo sapiens

The compound results in decreased activity of protein:
- OR51E2 (PMID 27226631)

Interactions in context:
- GNA15 protein results in increased susceptibility to the compound (PMID 15598656)
- [GNA15 protein results in increased susceptibility to the compound] which results in increased activity of OR1A1B protein (PMID 15598656)

Effects on cell and tissue processes:
- the compound inhibits the reaction [beta-ionone results in increased cAMP biosynthetic process], in Epidermis, Melanocytes, Cells, Cultured (PMID 27226631)
- the compound inhibits the reaction [beta-ionone results in increased positive regulation of cytosolic calcium ion concentration], in Epidermis, Melanocytes, Cells, Cultured (PMID 27226631)
- the compound inhibits the reaction [beta-ionone results in increased positive regulation of melanin biosynthetic process], in Epidermis, Melanocytes, Cells, Cultured (PMID 27226631)

Compound: alpha-ionone (MeSH C011879)
